A KEGG ortholog group

Functional classification:
  KEGG Orthology (KO) > Brite Hierarchies > Protein families: genetic information processing > Messenger RNA biogenesis
  Messenger RNA biogenesis > Eukaryotic type > mRNA surveillance and transport factors > Factors involved in mRNA localization > Other mRNA localization factors

This ortholog is poly(rC)-binding protein 3/4.
KEGG ortholog K21444
Symbol: PCBP3_4

Genes in model organisms:
  Homo sapiens (human): PCBP3, PCBP4
  Mus musculus (house mouse): Pcbp4, Pcbp3
  Drosophila melanogaster (fruit fly): mub
  Caenorhabditis elegans (nematode): pes-4
  Arabidopsis thaliana (thale cress): AT1G14170, AT1G51580, AT2G22600, FLK, AT4G18375, PEP, AT5G09560, AT5G15270, AT5G46190, RCF3, HEN4
  Rattus norvegicus (rat): Pcbp3, Pcbp4
  Danio rerio (zebrafish): zgc:162999, pcbp4, pcbp3, zgc:110045
  Oryza sativa japonica (Japanese rice): 107275937, 4327782, 4332959, 4333505, 4340961, 4343089, 4344900, 4347471, 4348619, 4348996, 4349406, 4352707

References:
  Makeyev AV and Liebhaber SA. Identification of two novel mammalian genes establishes a subfamily of KH-domain RNA-binding proteins. Genomics 67:301-16 (2000) doi:10.1006/geno.2000.6244
